Ortholog: endo-1,3-beta-xylanase
KEGG ortholog K20845
Symbol: txyA
EC: 3.2.1.32

Functional classification:
- KEGG Orthology (KO) > Not Included in Pathway or Brite > Unclassified: metabolism > Enzymes with EC numbers
- Enzymes > 3. Hydrolases > 3.2  Glycosylases > 3.2.1  Glycosidases, i.e. enzymes that hydrolyse O- and S-glycosyl compounds > 3.2.1.32  endo-1,3-beta-xylanase

Cross-references:
- GO: 0033905
- CAZy: GH26

References:
- Araki T et al. Purification and characterization of beta-1,3-xylanase from a marine bacterium, Vibrio sp. XY-214. Biosci Biotechnol Biochem 63:2017-9 (1999) doi:10.1271/bbb.63.2017
- Araki T et al. Purification and characterization of beta-1,3-xylanase from a marine bacterium, Alcaligenes sp. XY-234. J Gen Appl Microbiol 44:269-274 (1998) doi:10.2323/jgam.44.269
